Text mining of the figure suggests these Homo sapiens genes: EIF4E, MTOR, RHEB, EIF4B, PKN2, KIT, ANGPT2, RAC1, BCR, SYK, CD19, CYRIA, IL2RG, RBL2, YWHAE, PTK2, PTEN, BAD, ATF2, MEI1, PI3, RXRA, MDM2
Text mining of the figure suggests these Mus musculus genes: Eif4e, Mtor, Rheb, Eif4b, Pkn2, Kit, Angpt2, ras, Rac1, Bcr, Syk, Cd19, Cyria, Il2rg, Rbl2, Ywhae, Ptk2, Pten, Bad, Atf2, Mei1, Rxra, Mdm2

Caption: . PI3K (phosphatidylinositol 3′ -kinase) -Akt signaling pathway base on the latest KEGG database.
Paper: Genome-wide functional analysis on the molecular mechanism of specifically biosynthesized fluorescence Eu complex. Jing Ye, et al. Oncotarget. 2017 Sep 22;8(42):72082-72095. PMC5641113, F9
Pathway figure: Genome-wide functional analysis on the molecular mechanism of specifically biosynthesized fluorescence Eu complex
